Enzyme: phenolphthiocerol/phthiocerol/phthiodiolone dimycocerosyl transferase
EC 2.3.1.282
Class: Transferases > Acyltransferases > Transferring groups other than aminoacyl groups
Systematic name: mycocerosyl-[mycocerosic acid synthase]:phenolphthiocerol/phthiocerol/phthiodiolone dimycocerosyl transferase
Also called: papA5 (gene name)

Reaction:
(1) 2 a mycocerosyl-[mycocerosic acid synthase] + a phthiocerol = a dimycocerosyl phthiocerol + 2 holo-[mycocerosic acid synthase]
(2) 2 a mycocerosyl-[mycocerosic acid synthase] + a phthiodiolone = a dimycocerosyl phthiodiolone + 2 holo-[mycocerosic acid synthase]
(3) 2 a mycocerosyl-[mycocerosic acid synthase] + a phenolphthiocerol = a dimycocerosyl phenolphthiocerol + 2 holo-[mycocerosic acid synthase]

Substrates:
a mycocerosyl-[mycocerosic acid synthase]; phthiocerol; phthiodiolone; phenolphthiocerol

Products:
dimycocerosyl phthiocerol; holo-[mycocerosic acid synthase]; dimycocerosyl phthiodiolone; dimycocerosyl phenolphthiocerol

Comment:
The enzyme, present in certain pathogenic species of mycobacteria, catalyses the transfer of mycocerosic acids to the two hydroxyl groups at the common lipid core of phthiocerol, phthiodiolone, and phenolphthiocerol, forming dimycocerosate esters. The fatty acid precursors of mycocerosic acids are activated by EC 6.2.1.49, long-chain fatty acid adenylyltransferase FadD28, which loads them onto EC 2.3.1.111, mycocerosate synthase. That enzyme extends the precursors to form mycocerosic acids that remain attached until transferred by EC 2.3.1.282.

Orthologs:
phenolphthiocerol/phthiocerol/phthiodiolone dimycocerosyl transferase (papA5, K23414)

History:
EC 2.3.1.282 created 2019

References:
Onwueme KC et al. Mycobacterial polyketide-associated proteins are acyltransferases: proof of principle with Mycobacterium tuberculosis PapA5. Proc Natl Acad Sci U S A 101:4608-13 (2004) PMID:15070765
Buglino J et al. Crystal structure of PapA5, a phthiocerol dimycocerosyl transferase from Mycobacterium tuberculosis. J Biol Chem 279:30634-42 (2004) PMID:15123643
Chavadi SS et al. The mycobacterial acyltransferase PapA5 is required for biosynthesis of cell wall-associated phenolic glycolipids. Microbiology 158:1379-87 (2012) PMID:22361940
Touchette MH et al. Diacyltransferase Activity and Chain Length Specificity of Mycobacterium tuberculosis PapA5 in the Synthesis of Alkyl beta-Diol Lipids. Biochemistry 54:5457-68 (2015) PMID:26271001
